CLEC4D: pathway-derived functional interactions
Reactome functional interaction network. Organism: Homo sapiens.

- CLEC4D is functionally linked, without direction, to [same complex] FCER1G.